Reaction: 3-Dimethylallyl-beta-hydroxy-L-tyrosyl-[pcp] <-> 3-Dimethylallyl-4-hydroxybenzaldehyde (SABIO-RK)